2-ketoarginine decarboxylase, AruI 2-ketoarginine decarboxylase, AruI (aruI, PA4977); also called aruI

Organism: Pseudomonas aeruginosa PAO1
Location: Cytoplasmic
Specific function: thiamine pyrophosphate binding, magnesium ion binding, catalytic activity

Reactions:
5-guanidino-2-oxo-pentanoate + H+ => CO2 + 4-guanidinobutyraldehyde
pyruvate + 2-oxobutanoate + H+ => (S)-2-aceto-2-hydroxybutanoate + CO2

Gene Ontology:
Function: thiamine pyrophosphate binding; magnesium ion binding; catalytic activity